SLC34A3
Type: protein
Organism: Homo sapiens
Identifier: Q8N130
Protein name: Sodium-dependent phosphate transport protein 2C

Curated causal relations that act on it:
1. PTH1R (Parathyroid hormone/parathyroid hormone-related peptide receptor) down-regulates the quantity of SLC34A3 (indirect).
  Evidence (PMID 28363951): PTH inhibits reabsorption of phosphate from the glomerular filtrate in RPT by decreasing the abundance of sodium-phosphate co-transporters NPT2a and NPT2c on the apical membrane, thus enhancing renal phosphate excretion